EC 4.2.3.16: (4S)-limonene synthase

Reaction catalysed:
- (2E)-geranyl diphosphate = (4S)-limonene + diphosphate
Other names: (-)-(4S)-limonene synthase; 4S-(-)-limonene synthase
Comments:
- Mg(2+) is essentially ineffective as the divalent metal ion cofactor.
- Formerly EC 4.1.99.10.
Class: Lyases (EC 4.-.-.-) > Carbon-oxygen lyases (EC 4.2.-.-) > Acting on phosphates (EC 4.2.3.-)
Rhea reactions: (2E)-geranyl diphosphate = (4S)-limonene + diphosphate (RHEA:12869)
Cofactors recorded on its proteins: Mg(2+) (16), Mn(2+) (16), K(+) (4)
Pathways recorded on its proteins:
- Secondary metabolite biosynthesis; terpenoid biosynthesis (14)
- Terpene metabolism; oleoresin biosynthesis (4)
- Terpene metabolism; (4S)-limonene biosynthesis; (4S)-limonene from geranyl diphosphate (2)
- Terpene metabolism; (-)-alpha-pinene biosynthesis; (-)-alpha-pinene from geranyl diphosphate (2)

Swiss-Prot proteins (16 in 7 organisms):
- Abies grandis (Grand fir) (Pinus grandis): ag10 (O22340), ag11 (Q9M7C9)
- Cannabis sativa (Hemp) (Marijuana): TPS1 (A7IZZ1), TPS2 (A7IZZ2), TPS1FN (A0A1V0QSF9), TPS2FN (A0A1V0QSH2), TPS5FN (A0A1V0QSG0), TPS7FN (A0A1V0QSF6), TPS8FN (A0A1V0QSF3)
- Picea sitchensis (Sitka spruce) (Pinus sitchensis): TPS-Lim (Q20HU7)
- Pinus banksiana (Jack pine) (Pinus divaricata): TPS-Aterp (R9QMR5)
- Santalum album (Indian sandalwood): MonoTPS1 (F6M8I0)
- Solanum lycopersicum (Tomato) (Lycopersicon esculentum): TPS3 (G1JUH1)
- Zea mays (Maize): TPS11 (Q1EG72), TPS26 (A0A1D6LTV0), TPS6 (Q5GJ60)
